# Glycosylphosphatidylinositol (GPI)-anchor biosynthesis - Homo sapiens (human)
KEGG pathway hsa00563
Organism: Homo sapiens (human) (Eukaryotes > Animals > Mammals > Primates)
Class: Metabolism > Glycan biosynthesis and metabolism

Cell surface proteins can be attached to the cell membrane via the glycolipid structure called glycosylphosphatidylinositol (GPI) anchor. Hundreds of GPI-anchored proteins have been identified in many eukaryotes ranging from protozoa and fungi to mammals. All protein-linked GPI anchors share a common core structure, characterized by the substructure Man (a1-4) GlcN (a1-6) myo-inositol-1P-lipid. Biosynthesis of GPI anchors proceeds in three stages: (i) preassembly of a GPI precursor in the ER membrane, (ii) attachment of the GPI to the C-terminus of a newly synthesized protein in the lumen of the ER, and (iii) lipid remodeling and/or carbohydrate side-chain modifications in the ER and the Golgi. Defects of GPI anchor biosynthesis gene result in a genetic disorder, paroxysmal nocturnal hemoglobinuria.

GPI-anchor biosynthesis, core oligosaccharide (module M00065, complete in this genome):
1) 1-Phosphatidyl-D-myo-inositol => (GlcNAc)1 (Ino-P)1. UDP-N-acetyl-D-glucosamine + 1-Phosphatidyl-D-myo-inositol <=> UDP + G00143 (R05916, EC 2.4.1.198). Catalysed by phosphatidylinositol N-acetylglucosaminyltransferase subunit A: PIGA (5277); phosphatidylinositol N-acetylglucosaminyltransferase subunit H: PIGH (5283); phosphatidylinositol N-acetylglucosaminyltransferase subunit C: PIGC (5279); phosphatidylinositol N-acetylglucosaminyltransferase subunit Q: PIGQ (9091); phosphatidylinositol N-acetylglucosaminyltransferase subunit P: PIGP (51227); dolichol phosphate-mannose biosynthesis regulatory protein: DPM2 (8818); phosphatidylinositol N-acetylglucosaminyltransferase subunit Y: PIGY (84992).
2) (GlcNAc)1 (Ino-P)1 => (GlcN)1 (Ino-P)1. G00143 + H2O <=> G00144 + Acetate (R05917, EC 3.5.1.89). Catalysed by N-acetylglucosaminylphosphatidylinositol deacetylase: PIGL (9487).
3) (GlcN)1 (Ino-P)1 => (GlcN)1 (Ino(acyl)-P)1. G00144 + Palmitoyl-CoA <=> G00145 + CoA (R05918, EC 2.3.-.-). Catalysed by glucosaminylphosphatidylinositol acyltransferase: PIGW (284098).
4) (GlcN)1 (Ino(acyl)-P)1 => (GlcN)1 (Ino(acyl)-P)1 (Man)1. Dolichyl phosphate D-mannose + G00145 <=> Dolichyl phosphate + G00146 (R05919, EC 2.4.1.-). Catalysed by GPI mannosyltransferase 1 subunit M: PIGM (93183); GPI mannosyltransferase 1 subunit X: PIGX (54965).
5) (GlcN)1 (Ino(acyl)-P)1 (Man)1 <=> (GlcN)1 (Ino(acyl)-P)1 (Man)2. G00146 + Dolichyl phosphate D-mannose <=> G13128 + Dolichyl phosphate (R12350, EC 2.4.1.-). Catalysed by GPI mannosyltransferase 2: PIGV (55650).
6) (GlcN)1 (Ino(acyl)-P)1 (Man)2 <=> (GlcN)1 (Ino(acyl)-P)1 (Man)2 (EtN)1 (P)1. G13128 + Phosphatidylethanolamine <=> G00148 + 1,2-Diacyl-sn-glycerol (R12351, EC 2.7.-.-). Catalysed by GPI ethanolamine phosphate transferase 1: PIGN (23556).
7) (GlcN)1 (Ino(acyl)-P)1 (Man)2 (EtN)1 (P)1 => (GlcN)1 (Ino(acyl)-P)1 (Man)3 (EtN)1 (P)1. Dolichyl phosphate D-mannose + G00148 <=> Dolichyl phosphate + G00149 (R05922, EC 2.4.1.-). Catalysed by GPI mannosyltransferase 3: PIGB (9488).
8) (GlcN)1 (Ino(acyl)-P)1 (Man)3 (EtN)1 (P)1 => (GlcN)1 (Ino(acyl)-P)1 (Man)3 (EtN)2 (P)2. Phosphatidylethanolamine + G00149 <=> 1,2-Diacyl-sn-glycerol + G13044 (R08107, EC 2.7.-.-). Catalysed by GPI ethanolamine phosphate transferase 2/3 subunit F: PIGF (5281); GPI ethanolamine phosphate transferase 3 subunit O: PIGO (84720).
9) (GlcN)1 (Ino(acyl)-P)1 (Man)3 (EtN)2 (P)2 => (GlcN)1 (Ino(acyl)-P)1 (Man)3 (EtN)3 (P)3. Phosphatidylethanolamine + G13044 <=> 1,2-Diacyl-sn-glycerol + G13152 (R12702, EC 2.7.-.-). Catalysed by GPI ethanolamine phosphate transferase 2/3 subunit F: PIGF; ethanolamine phosphate transferase 2 subunit G: PIGG (54872).

GPI-anchor remodeling (module M00983, complete in this genome):
1) C22970 => C22971. C22970 + H2O <=> C22971 + Hexadecanoic acid (R13398, EC 3.-.-.-). Catalysed by GPI inositol-deacylase: PGAP1 (80055).
2) C22971 => C22963. C22971 + H2O <=> C22963 + Ethanolamine phosphate (R13399, EC 3.1.-.-). Catalysed by ethanolamine phosphate phosphodiesterase: MPPE1 (65258).
3) C22963 => C22964. C22963 + H2O <=> C22964 + Unsaturated fatty acid (R13394, EC 3.1.1.-). Catalysed by post-GPI attachment to proteins factor 3: PGAP3 (93210).
4) C22964 => C22965. C22964 + Stearoyl-CoA <=> C22965 + CoA (R13396, EC 2.3.1.-). Catalysed by post-GPI attachment to proteins factor 2: PGAP2 (27315).

Further reactions:
- (GlcN)1 (Ino-P)1 => 6-(alpha-D-glucosaminyl)-1D-myo-inositol. G00144 + H2O <=> 6-(alpha-D-glucosaminyl)-1D-myo-inositol + Phosphatidate (R06623, EC 3.1.4.50). Catalysed by glycosylphosphatidylinositol phospholipase D: GPLD1 (2822).
- Dolichyl phosphate D-mannose + (GlcN)1 (Ino(acyl)-P)1 (Man)3 (EtN)1 (P)1 => (GlcN)1 (Ino(acyl)-P)1 (Man)4 (EtN)1 (P)1. Dolichyl phosphate D-mannose + G00149 <=> Dolichyl phosphate + G00140 (R07129, EC 2.4.1.-). Catalysed by GPI mannosyltransferase 4: PIGZ (80235).
- (GlcN)1 (Ino(acyl)-P)1 (Man)4 (EtN)1 (P)1 + Phosphatidylethanolamine => (GlcN)1 (Ino(acyl)-P)1 (Man)4 (EtN)2 (P)2. Phosphatidylethanolamine + G00140 <=> 1,2-Diacyl-sn-glycerol + G00141 (R05923, EC 2.7.-.-). Catalysed by GPI ethanolamine phosphate transferase 2/3 subunit F: PIGF; GPI ethanolamine phosphate transferase 3 subunit O: PIGO.
- (GlcN)1 (Ino(acyl)-P)1 (Man)4 (EtN)2 (P)2 + Phosphatidylethanolamine => (GlcN)1 (Ino(acyl)-P)1 (Man)4 (EtN)3 (P)3. Phosphatidylethanolamine + G00141 <=> 1,2-Diacyl-sn-glycerol + G00151 (R05924, EC 2.7.-.-). Catalysed by GPI ethanolamine phosphate transferase 2/3 subunit F: PIGF; ethanolamine phosphate transferase 2 subunit G: PIGG.
- C22972 => Hexadecanoic acid + C22966. C22972 + H2O <=> C22966 + Hexadecanoic acid (R12687, EC 3.-.-.-). Catalysed by GPI inositol-deacylase: PGAP1.
- C22966 => C22967. C22966 + H2O <=> C22967 + Unsaturated fatty acid (R13395, EC 3.1.1.-). Catalysed by post-GPI attachment to proteins factor 3: PGAP3.
- (GlcN)1 (Man)3 (EtN)2 (P)2 (protein)1 (Ino-P)1 => (GalNAc)1 (GlcN)1 (Man)3 (EtN)2 (P)2 (protein)1 (Ino-P)1. UDP-N-acetyl-D-galactosamine + G13046 <=> UDP + G13350 (R13390). Catalysed by post-GPI attachment to proteins factor 4: PGAP4 (84302).
- (GalNAc)1 (GlcN)1 (Man)3 (EtN)2 (P)2 (protein)1 (Ino-P)1 => (Gal)1 (GalNAc)1 (GlcN)1 (Man)3 (EtN)2 (P)2 (protein)1 (Ino-P)1. UDP-D-galactose + G13350 <=> UDP + G13351 (R13391, EC 2.4.1.62). Catalysed by ganglioside galactosyltransferase: B3GALT4 (8705).

Other genes on the map:
- PIGK (10026): phosphatidylinositol glycan anchor biosynthesis class K [K05290]
- PIGU (128869): phosphatidylinositol glycan anchor biosynthesis class U [K05293]
- PIGT (51604): phosphatidylinositol glycan anchor biosynthesis class T [K05292]
- GPAA1 (8733): glycosylphosphatidylinositol anchor attachment 1 [K05289]
- PIGS (94005): phosphatidylinositol glycan anchor biosynthesis class S [K05291]

Compounds on the reference map, across all species:
Palmitoyl-CoA; Hexadecanoic acid; Ethanolamine phosphate; Phosphatidylethanolamine; Stearoyl-CoA; 1-Phosphatidyl-D-myo-inositol; Cerotoyl-CoA; C22963; C22964; C22965; C22966; C22967; C22968; C22970; C22971; C22972; (GlcN)1 (Ino(acyl)-P)1 (Man)4 (EtN)1 (P)1; (GlcN)1 (Ino(acyl)-P)1 (Man)4 (EtN)2 (P)2; (GlcN)1 (Ino(acyl)-P)1 (Man)4 (EtN)3 (P)3 (protein)1; (GlcNAc)1 (Ino-P)1; (GlcN)1 (Ino-P)1; (GlcN)1 (Ino(acyl)-P)1; (GlcN)1 (Ino(acyl)-P)1 (Man)1; (GlcN)1 (Ino(acyl)-P)1 (Man)2 (EtN)1 (P)1; (GlcN)1 (Ino(acyl)-P)1 (Man)3 (EtN)1 (P)1; (GlcN)1 (Ino(acyl)-P)1 (Man)4 (EtN)3 (P)3; UDP-N-acetyl-D-glucosamine; Dolichyl phosphate D-mannose; 6-(alpha-D-glucosaminyl)-1D-myo-inositol; (GlcN)1 (Ino(acyl)-P)1 (Man)3 (EtN)2 (P)2; (GlcN)1 (Man)3 (EtN)2 (P)2 (protein)1 (Ino-P)1; (GlcN)1 (Ino(acyl)-P)1 (Man)2; (GlcN)1 (Ino(acyl)-P)1 (Man)3 (EtN)3 (P)3 (protein)1; (GlcN)1 (Man)3 (EtN)3 (P)3 (protein)1 (Ino-P)1; (GlcN)1 (Ino(acyl)-P)1 (Man)3 (EtN)3 (P)3; (GalNAc)1 (GlcN)1 (Man)3 (EtN)2 (P)2 (protein)1 (Ino-P)1; (Gal)1 (GalNAc)1 (GlcN)1 (Man)3 (EtN)2 (P)2 (protein)1 (Ino-P)1; (Gal)1 (GalNAc)1 (GlcN)1 (Man)3 (Neu5Ac)1 (EtN)2 (P)2 (protein)1 (Ino-P)1; (GlcN)1 (Man)4 (EtN)3 (P)3 (protein)1 (Ino-P)1; (GlcN)1 (Man)4 (EtN)3 (P)3 (protein)1 (Cer)1 (Ino-P)1; (GlcN)1 (Man)4 (EtN)2 (P)2 (protein)1 (Cer)1 (Ino-P)1; (GlcN)1 (Man)4 (EtN)1 (P)1 (protein)1 (Cer)1 (Ino-P)1; (GlcN)1 (Man)5 (EtN)1 (P)1 (protein)1 (Cer)1 (Ino-P)1; (GlcN)1 (Man)4 (EtN)2 (P)2 (protein)1 (Ino-P)1; (GlcN)1 (Man)4 (EtN)1 (P)1 (protein)1 (Ino-P)1

Modules complete in this genome:
- GPI-anchor biosynthesis, core oligosaccharide (M00065)
- GPI-anchor remodeling (M00983)

Network elements:
- GPI-anchor biosynthesis (N00748): PI+UDP-GlcNAc -- (PIGA+PIGC+PIGH+PIGP+PIGQ+PIGY+DPM2) >> PIGL >> PIGW >> (PIGM+PIGX) >> PIGV >> PIGN >> PIGB >> (PIGO+PIGF) >> (PIGG+PIGF) >> (GPAA1+PIGK+PIGS+PIGT+PIGU) -> G13150
- GPI-anchor remodeling (N01860): G13150 -- PGAP1 >> PGAP5 >> PGAP3 >> PGAP2 -> G13046

Related pathways:
- N-Glycan biosynthesis; Glycerophospholipid metabolism

References:
- Eisenhaber B et al. Enzymes and auxiliary factors for GPI lipid anchor biosynthesis and post-translational transfer to proteins. Bioessays 25:367-85 (2003) doi:10.1002/bies.10254
- Kinoshita T and Inoue N. Dissecting and manipulating the pathway for glycosylphos-phatidylinositol-anchor biosynthesis. Curr Opin Chem Biol 4:632-8 (2000) doi:10.1016/S1367-5931(00)00151-4
- Fankhauser C et al. Structures of glycosylphosphatidylinositol membrane anchors from Saccharomyces cerevisiae. J Biol Chem 268:26365-74 (1993) PMID:8253761
- Murakami Y et al. PIG-W is critical for inositol acylation but not for flipping of glycosylphosphatidylinositol-anchor. Mol Biol Cell 14:4285-95 (2003) doi:10.1091/mbc.E03-03-0193
- Benachour A et al. Deletion of GPI7, a yeast gene required for addition of a side chain to the glycosylphosphatidylinositol (GPI) core structure, affects GPI protein transport, remodeling, and cell wall integrity. J Biol Chem 274:15251-61 (1999) doi:10.1074/jbc.274.21.15251
- Tanaka S et al. Inositol deacylation of glycosylphosphatidylinositol-anchored proteins is mediated by mammalian PGAP1 and yeast Bst1p. J Biol Chem 279:14256-63 (2004) doi:10.1074/jbc.M313755200
- Hong Y et al. Human PIG-U and yeast Cdc91p are the fifth subunit of GPI transamidase that attaches GPI-anchors to proteins. Mol Biol Cell 14:1780-9 (2003) doi:10.1091/mbc.E02-12-0794
- Tanaka S et al. [Biosynthesis of GPI-anchored proteins] Tanpakushitsu Kakusan Koso 48:990-6 (2003)
- Kang JY et al. PIG-V involved in transferring the second mannose in glycosylphosphatidylinositol. J Biol Chem 280:9489-97 (2005) doi:10.1074/jbc.M413867200
- Ashida H et al. Mammalian PIG-X and yeast Pbn1p are the essential components of glycosylphosphatidylinositol-mannosyltransferase I. Mol Biol Cell 16:1439-48 (2005) doi:10.1091/mbc.E04-09-0802
- Fujita M. [Biosynthesis and remodeling of GPI-anchored proteins]. Seikagaku 85:985-95 (2013)
- Kinoshita T. [Biochemistry of glycosylphosphatidylinositol (GPI) anchored proteins]. Seikagaku 86:626-36 (2014)
- Fujita M et al. GPI glycan remodeling by PGAP5 regulates transport of GPI-anchored proteins from the ER to the Golgi. Cell 139:352-65 (2009) doi:10.1016/j.cell.2009.08.040
- Kinoshita T and Fujita M. Biosynthesis of GPI-anchored proteins: special emphasis on GPI lipid remodeling. J Lipid Res 57:6-24 (2016) doi:10.1194/jlr.R063313
- Yang G and Banfield DK. Cdc1p is a Golgi-localized glycosylphosphatidylinositol-anchored protein  remodelase. Mol Biol Cell 31:2883-2891 (2020) doi:10.1091/mbc.E20-08-0539
- Kinoshita T. Biosynthesis and biology of mammalian GPI-anchored proteins. Open Biol 10:190290 (2020) doi:10.1098/rsob.190290
